Organism: Homo sapiens

Ligands in cell-cell communication lists:
- CXCL6 (C-X-C motif chemokine 6): listed by Baccin 2019 (via LIANA), CellCall (via LIANA), CellChatDB (via LIANA), CellChatDB v2, CellPhoneDB (via LIANA), CellPhoneDB v5, CellTalkDB, Cellinker (via LIANA), ConnectomeDB2025, Guide to Pharmacology (via LIANA), HPMR (via LIANA), ICELLNET (via LIANA), ICELLNET v2, LIANA consensus, LRdb, NicheNet v1, NicheNet v2, OmniPath ligrecextra, Pavlicev 2017, Qiao 2014, Ramilowski 2015, connectomeDB2020, iTALK; CXCL signalling; secreted signaling; KEGG: hsa04060; Signaling by Chemokines; ligand-receptor; Chemokine: CXC; secreted ligand; literature supported; stimulation; cytokine; PMID 24218476, 22633458, 10699158, 12964882, 9692902, 10593335, 17197447, 9485196, 8702798, 16189514
- CXCL8 (Interleukin-8): listed by CellCall (via LIANA), CellChatDB (via LIANA), CellChatDB v2, CellPhoneDB (via LIANA), CellPhoneDB v5, CellTalkDB, Cellinker (via LIANA), ConnectomeDB2025, Guide to Pharmacology (via LIANA), ICELLNET (via LIANA), ICELLNET v2, LIANA consensus, LRdb, NicheNet v1, NicheNet v2, OmniPath ligrecextra, Pavlicev 2017, Qiao 2014, connectomeDB2020, iTALK; CXCL signalling; secreted signaling; KEGG: hsa04060; Signaling by Chemokines; ligand-receptor; Chemokine: CXC; secreted ligand; stimulation; cytokine; PMID 24218476, 1840701, 1379593, 8137938, 10188995, 15946947, 8940121, 15282370, 17197447, 10699158, 9195914, 10368283, 9485196, 8662882, 8550564, 8702798, 10206993, 37433790, 8245475, 9725262, 12628493, 9553055, 22262769, 11350788
- CXCL1 (Growth-regulated alpha protein): listed by CellCall (via LIANA), CellChatDB (via LIANA), CellChatDB v2, CellPhoneDB (via LIANA), CellPhoneDB v5, CellTalkDB, Cellinker (via LIANA), ConnectomeDB2025, ICELLNET v2, LIANA consensus, LRdb, NicheNet v1, NicheNet v2, OmniPath ligrecextra, Pavlicev 2017, Qiao 2014, Ramilowski 2015, connectomeDB2020, iTALK; CXCL signalling; secreted signaling; KEGG: hsa04060; Signaling by Chemokines; ligand-receptor; Chemokine: CXC; secreted ligand; literature supported; stimulation; cytokine; PMID 24218476, 1379593, 10699158, 20044480, 12964882, 8702798, 8137938, 9373270, 9195914, 8550564, 8940121, 16189514, 9260277, 10188995
- CXCL2 (C-X-C motif chemokine 2): listed by Baccin 2019 (via LIANA), CellCall (via LIANA), CellChatDB (via LIANA), CellChatDB v2, CellPhoneDB (via LIANA), CellTalkDB, Cellinker (via LIANA), ConnectomeDB2025, LIANA consensus, LRdb, NicheNet v1, NicheNet v2, OmniPath ligrecextra, Qiao 2014, Ramilowski 2015, connectomeDB2020, iTALK; CXCL signalling; secreted signaling; KEGG: hsa04060; secreted ligand; literature supported; stimulation; cytokine; PMID 12964882, 9260277, 23904157, 1379593, 8550564, 8702798, 8940121, 16189514, 10188995
- CXCL3 (C-X-C motif chemokine 3): listed by Baccin 2019 (via LIANA), CellCall (via LIANA), CellChatDB (via LIANA), CellChatDB v2, CellPhoneDB (via LIANA), CellTalkDB, Cellinker (via LIANA), ConnectomeDB2025, LIANA consensus, LRdb, NicheNet v1, NicheNet v2, OmniPath ligrecextra, Qiao 2014, Ramilowski 2015, connectomeDB2020, iTALK; CXCL signalling; secreted signaling; KEGG: hsa04060; secreted ligand; literature supported; stimulation; cytokine; PMID 12964882, 8702798, 23904157, 9260277, 1379593, 8550564, 8940121, 16189514, 10188995
- CXCL5 (C-X-C motif chemokine 5): listed by CellCall (via LIANA), CellChatDB (via LIANA), CellChatDB v2, CellPhoneDB (via LIANA), CellPhoneDB v5, CellTalkDB, Cellinker (via LIANA), ConnectomeDB2025, LIANA consensus, LRdb, NicheNet v1, NicheNet v2, OmniPath ligrecextra, Qiao 2014, Ramilowski 2015, connectomeDB2020, iTALK; CXCL signalling; secreted signaling; KEGG: hsa04060; Signaling by Chemokines; ligand-receptor; secreted ligand; literature supported; stimulation; cytokine; PMID 24218476, 10699158, 12964882, 9692902, 8702798, 9485196, 16189514, 10593335
- PPBP (Platelet basic protein): listed by CellCall (via LIANA), CellPhoneDB (via LIANA), CellPhoneDB v5, CellTalkDB, Cellinker (via LIANA), ConnectomeDB2025, ICELLNET (via LIANA), ICELLNET v2, LIANA consensus, LRdb, NicheNet v1, NicheNet v2, OmniPath ligrecextra, Qiao 2014, Ramilowski 2015, connectomeDB2020, iTALK; Signaling by Chemokines; ligand-receptor; Chemokine: CXC; secreted ligand; literature supported; stimulation; cytokine; PMID 24218476, 22633458, 24335961, 1427896, 8137938, 8195702, 9373270, 16189514, 8702798
- GNAI2 (Guanine nucleotide-binding protein G(i) subunit alpha-2): listed by CellTalkDB, Cellinker (via LIANA), LIANA consensus, LRdb, OmniPath ligrecextra, Ramilowski 2015, connectomeDB2020, iTALK; plasma membrane ligand; literature supported; PMID 8662698, 8903513, 16189514
- YARS1 (Tyrosine--tRNA ligase, cytoplasmic): listed by CellPhoneDB (via LIANA), CellTalkDB, Guide to Pharmacology (via LIANA), NicheNet v2, OmniPath ligrecextra; stimulation; PMID 26198319, 32196115, 32103204
- YARS: listed by LRdb, NicheNet v1, Ramilowski 2015, iTALK; literature supported
- IL8: listed by LRdb, Ramilowski 2015, iTALK; literature supported; cytokine
- AGT (Angiotensinogen): listed by NicheNet v1; predicted
- ANXA1 (Annexin A1): listed by NicheNet v1; predicted
- APLN (Apelin): listed by NicheNet v1; predicted
- APP (Amyloid-beta precursor protein): listed by NicheNet v1; predicted
- C3 (Complement C3): listed by NicheNet v1; predicted
- C5 (Complement C5): listed by NicheNet v1; predicted
- CCL19 (C-C motif chemokine 19): listed by NicheNet v1; predicted
- CCL20 (C-C motif chemokine 20): listed by NicheNet v1; predicted
- CCL21 (C-C motif chemokine 21): listed by NicheNet v1; predicted
- CCL25 (C-C motif chemokine 25): listed by NicheNet v1; predicted
- CCL27 (C-C motif chemokine 27): listed by NicheNet v1; predicted
- CCL28 (C-C motif chemokine 28): listed by NicheNet v1; predicted
- CCL5 (C-C motif chemokine 5): listed by NicheNet v1; predicted
- CORT (Cortistatin): listed by NicheNet v1; predicted
- CXCL10 (C-X-C motif chemokine 10): listed by NicheNet v1; predicted
- CXCL11 (C-X-C motif chemokine 11): listed by NicheNet v1; predicted
- CXCL12 (Stromal cell-derived factor 1): listed by NicheNet v1; predicted
- CXCL13 (C-X-C motif chemokine 13): listed by NicheNet v1; predicted
- CXCL16 (C-X-C motif chemokine 16): listed by NicheNet v1; predicted
- CXCL9 (C-X-C motif chemokine 9): listed by NicheNet v1; predicted
- GAL (Galanin peptides): listed by NicheNet v1; predicted
- HEBP1 (Heme-binding protein 1): listed by NicheNet v1; predicted
- INSL5 (Insulin-like peptide INSL5): listed by NicheNet v1; predicted
- KNG1 (Kininogen-1): listed by NicheNet v1; predicted
- Ketoprofen: listed by MetaLinksDB; metabolite binding; score 800
- Leukotriene C4: listed by MetaLinksDB; metabolite activation
- Leukotriene E4: listed by MetaLinksDB; metabolite activation
- NMS (Neuromedin-S): listed by NicheNet v1; predicted
- NMU (Neuromedin-U): listed by NicheNet v1; predicted
- NPB (Neuropeptide B): listed by NicheNet v1; predicted
- NPW (Neuropeptide W): listed by NicheNet v1; predicted
- NPY (Pro-neuropeptide Y): listed by NicheNet v1; predicted
- PDYN (Proenkephalin-B): listed by NicheNet v1; predicted
- PENK (Proenkephalin-A): listed by NicheNet v1; predicted
- PF4 (Platelet factor 4): listed by NicheNet v1; predicted
- PMCH (Pro-MCH): listed by NicheNet v1; predicted
- PNOC (Prepronociceptin): listed by NicheNet v1; predicted
- POMC (Pro-opiomelanocortin): listed by NicheNet v1; predicted
- PPY (Pancreatic polypeptide prohormone): listed by NicheNet v1; predicted
- PSEN1 (Presenilin-1): listed by NicheNet v1; predicted
- PYY (Peptide YY): listed by NicheNet v1; predicted
- Prostaglandin D2: listed by MetaLinksDB; metabolite activation
- RLN3 (Relaxin-3): listed by NicheNet v1; predicted
- SAA1 (Serum amyloid A-1 protein): listed by NicheNet v1; predicted
- SST (Somatostatin): listed by NicheNet v1; predicted

Receptor: CXCR1
Protein name: C-X-C chemokine receptor type 1